Organism: Homo sapiens

Receptors in cell-cell communication lists:
CRHR2 (Corticotropin-releasing hormone receptor 2): listed by Baccin 2019 (via LIANA), CellChatDB (via LIANA), CellChatDB v2, CellPhoneDB (via LIANA), CellPhoneDB v5, CellTalkDB, Cellinker (via LIANA), ConnectomeDB2025, Guide to Pharmacology (via LIANA), LIANA consensus, LRdb, NicheNet v1, NicheNet v2, OmniPath ligrecextra, Qiao 2014, Ramilowski 2015, connectomeDB2020, iTALK; UCN signalling; secreted signaling; KEGG: hsa04080; Signaling by Urocortin/Urotensin; ligand-receptor; secreted ligand; literature supported; stimulation; PMID 11329063, 15450949, 11416224
CRHR1 (Corticotropin-releasing hormone receptor 1): listed by Baccin 2019 (via LIANA), CellChatDB (via LIANA), CellChatDB v2, CellTalkDB, Cellinker (via LIANA), ConnectomeDB2025, LIANA consensus, LRdb, NicheNet v1, NicheNet v2, OmniPath ligrecextra, Qiao 2014, Ramilowski 2015, connectomeDB2020, iTALK; UCN signalling; secreted signaling; KEGG: hsa04080; secreted ligand; literature supported; predicted; stimulation; PMID 11416224
IL10RB (Interleukin-10 receptor subunit beta): listed by CellTalkDB, Cellinker (via LIANA), LIANA consensus, LRdb, NicheNet v1, NicheNet v2, OmniPath ligrecextra, Qiao 2014, Ramilowski 2015, connectomeDB2020, iTALK; secreted ligand; literature supported; predicted; PMID 11416224

Ligand: UCN3
Protein name: Urocortin-3